synaptotagmin-9
KEGG ortholog K19909
Symbol: SYT9

Functional classification:
  KEGG Orthology (KO) > Brite Hierarchies > Protein families: genetic information processing > Membrane trafficking
  Membrane trafficking > Exocytosis > Calcium ion-dependent exocytosis > Synaptotagmins

Genes in model organisms:
  Homo sapiens (human): SYT9
  Mus musculus (house mouse): Syt9
  Drosophila melanogaster (fruit fly): Sytalpha
  Rattus norvegicus (rat): Syt9
  Danio rerio (zebrafish): syt9b, syt9a

Cross-references:
  GO: 0005544

References:
  Zhang X et al. Ca2+-dependent synaptotagmin binding to SNAP-25 is essential for Ca2+-triggered exocytosis. Neuron 34:599-611 (2002) doi:10.1016/S0896-6273(02)00671-2
